MNXR159128: Lecithin-Cholesterol Acyltransferase, Formation of 1-Arachidonoylglycerophosphoethanolamine

Reaction: Cholesterol ester (from FULLR2) + 1-arachidonoyl-sn-glycero-3-phosphoethanolamine = phosphatidylethanolamine + cholesterol
Not balanced or not checked.

The same reaction in each source database:
- BiGG LCAT3e (Lecithin-Cholesterol Acyltransferase, Formation of 1-Arachidonoylglycerophosphoethanolamine): Cholesterol ester (from FULLR2) + 1-Arachidonoyl-Sn-Glycero-3-Phosphoethanolamine = Chsterol c + Phosphatidylethanolamine (homo sapiens)
